Reaction: thiamine diphosphate + ADP = ATP + thiamine phosphate
Mass and charge balanced.
Compounds:
- thiamine diphosphate (MNXM256; chebi:58937), C12H16N4O7P2S, charge -2, SMILES CC1=NC(N)=C(C[N+]2=CSC(CCOP(=O)([O-])OP(=O)([O-])[O-])=C2C)C=N1
- ADP (MNXM40333; chebi:456216), C10H12N5O10P2, charge -3, SMILES NC1=NC=NC2=C1N=CN2[C@@H]1O[C@H](COP(=O)([O-])OP(=O)([O-])[O-])[C@@H](O)[C@H]1O
- ATP (MNXM3; chebi:30616), C10H12N5O13P3, charge -4, SMILES NC1=NC=NC2=C1N=CN2[C@@H]1O[C@H](COP(=O)([O-])OP(=O)([O-])OP(=O)([O-])[O-])[C@@H](O)[C@H]1O
- thiamine phosphate (MNXM662; chebi:37575), C12H16N4O4PS, charge -1, SMILES CC1=NC(N)=C(C[N+]2=CSC(CCOP(=O)([O-])[O-])=C2C)C=N1

The same reaction in each source database:
- BiGG: ADP C10H12N5O10P2 + Thiamine diphosphate = ATP C10H12N5O13P3 + Thiamin monophosphate
- KEGG: ATP + Thiamin monophosphate <=> ADP + Thiamin diphosphate
- MetaCyc: thiamine phosphate + ATP => thiamine diphosphate + ADP
- Rhea: thiamine phosphate + ATP = thiamine diphosphate + ADP
- SABIO-RK: ATP + Thiamine monophosphate = ADP + Thiamine diphosphate
- ModelSEED: ATP + Thiamine phosphate = ADP + TPP
- VMH: ATP + Thiamin monophosphate => ADP + Thiamine diphosphate

Names: Thiamine-phosphate kinase; ATP:thiamin-phosphate phosphotransferase; ATP:thiamine-phosphate phosphotransferase; R00617; thiamin monophosphatase; thiamin monophosphokinase; thiamin-monophosphate kinase; thiamine-phosphate kinase; THI-P-KIN-RXN.d; dTMP kinase
EC numbers: 2.7.4.16 (thiamine-phosphate kinase); 2.7.4.9 (dTMP kinase)
Source identifiers: BiGG TMPK, KEGG R00617, MetaCyc THI-P-KIN-RXN, Rhea 15913, SABIO-RK 1007, ModelSEED rxn00438, ModelSEED rxn38718, VMH TMPK
MetaNetX MNXR104907
